Torres2019 - Contextualized P. pastoris GSMM under glucose growth and various oxygenation levels (BioModels MODEL1910040001): Pantothenate and CoA biosynthesis
Organism: Komagataella pastoris
6 reactions and 4 genes.

reaction | equation | compartment | EC | gene rule | PMID
COAHLm: acyl carrier Protein synthase, mitochondrial | H2O + CoA → 2 H+ + Pantetheine 4'-phosphate + Adenosine 3',5'-bisphosphate | mitochondria | - | - | -
COAHLp: CoA hydrolase (peroxisomal) | H2O + CoA → 2 H+ + Adenosine 3',5'-bisphosphate + Pantetheine 4'-phosphate | peroxisome | 3, 3.6.1.- | COBRAProtein294 | -
DHAD1: dihydroxy-acid dehydratase (2,3-dihydroxy-3-methylbutanoate) | 2,3-Dihydroxy-3-methylbutanoate → H2O + 3-Methyl-2-oxobutanoate | mitochondria | 4.2.1.9 | COBRAProtein377 | -
PPNCL3: phosphopantothenate-cysteine ligase | ATP + L-Cysteine + D-4'-Phosphopantothenate → Diphosphate + H+ + AMP + N-((R)-4-Phosphopantothenoyl)-L-cysteine | cytosol | 6.3.2.5 | COBRAProtein250 | -
ACPpds: [acyl-carrier-protein] phosphodiesterase | H2O + acyl carrier protein → H+ + Apo-[acyl-carrier-protein] + Pantetheine 4'-phosphate | cytosol | 3.1.4.14 | - | -
ACPS1: acyl-carrier protein synthase | CoA + Apo-[acyl-carrier-protein] → H+ + Adenosine 3',5'-bisphosphate + acyl carrier protein | cytosol | 2.7.8.7 | COBRAProtein338 | -

Genes: COBRAProtein294, COBRAProtein338, COBRAProtein377, COBRAProtein250